# adenosinetriphosphatase
KEGG ortholog K01509
Symbol: ENTPD2
EC: 3.6.1.-

## Reactions catalysed
- ATP + H2O <=> ADP + Orthophosphate (R00086)

## Pathways
- Purine metabolism (map00230)
- Metabolic pathways (map01100)
- Biosynthesis of secondary metabolites (map01110)
- Nucleotide metabolism (map01232)
- Taste transduction (map04742)

## Genes in model organisms
- Homo sapiens (human): ENTPD2
- Mus musculus (house mouse): Entpd2
- Rattus norvegicus (rat): Entpd2
- Danio rerio (zebrafish): entpd2a.1, entpd2a.2, entpd2b

## References
- Vandenbeuch A et al. Role of the ectonucleotidase NTPDase2 in taste bud function. Proc Natl Acad Sci U S A 110:14789-94 (2013) doi:10.1073/pnas.1309468110
